Causal activity model. Organism: Homo sapiens.

1. DNA-binding transcription factor activity, enabled by ATF4 [direct assay: PMID 11960987, PMID 15109498, PMID 32132707]
   input: GDF15 [PMID 30639358]
   occurs in: nucleus [PMID 23123191]
   part of: integrated stress response signaling [PMID 32132707]
   indirectly positively regulates (+) step 3 (GDF15 hormone activity) [direct assay: PMID 11960987, PMID 15109498, PMID 32132707]
2. DNA-binding transcription factor activity, enabled by DDIT3 [direct assay: PMID 30639358]
   input: GDF15 [PMID 30639358]
   occurs in: nucleus [PMID 20829347]
   part of: integrated stress response signaling [PMID 30639358]
   indirectly positively regulates (+) step 3 (GDF15 hormone activity) [direct assay: PMID 30639358]
3. hormone activity, enabled by GDF15 [direct assay: PMID 31535977, PMID 38092039]
   input: GFRAL [PMID 31535977]
   occurs in: extracellular region [PMID 38092039]
   part of: GDF15-GFRAL signaling pathway [PMID 31535977]
   directly positively regulates (+) step 4 (GFRAL glial cell-derived neurotrophic factor receptor activity) [direct assay: PMID 31535977, PMID 38092039]
4. glial cell-derived neurotrophic factor receptor activity, enabled by GFRAL [direct assay: PMID 31535977]
   input: RET [PMID 31535977]
   occurs in: plasma membrane [PMID 28953886]
   part of: GDF15-GFRAL signaling pathway [PMID 31535977]
   directly positively regulates (+) step 5 (RET transmembrane receptor protein tyrosine kinase activity) [direct assay: PMID 31535977]
5. transmembrane receptor protein tyrosine kinase activity, enabled by RET [direct assay: PMID 24560924]
   occurs in: plasma membrane [PMID 19823924, PMID 28953886]
   part of: GDF15-GFRAL signaling pathway [PMID 31535977]

Gene products: ATF4, DDIT3, GDF15, GFRAL, RET

Model: Activation of the GDF15-GFRAL aversive signaling pathway in response to stress (Human).